C2y-C5a:N2x+*-*+O5a:C1x+C6a-C1b+C6a; N2x-N1a:C2y-*:C1y-C1c
KEGG reaction class RC01130 (atom-type changes at the reaction centre, the different atoms and the matched atoms)

[Substrate-product pairs]
* L-2-Amino-6-oxoheptanedioate / 2,3,4,5-Tetrahydrodipicolinate

[Reactions]
* L-2-Amino-6-oxoheptanedioate <=> 2,3,4,5-Tetrahydrodipicolinate + H2O (R04336)

[Pathways]
* Lysine biosynthesis (rn00300)
* Metabolic pathways (rn01100)
* Biosynthesis of secondary metabolites (rn01110)
* Biosynthesis of amino acids (rn01230)
